pterostilbene
Cricetulus griseus, Comparative Toxicogenomics Database, MeSH C107773

Effects on cell and tissue processes:
- pterostilbene inhibits the reaction [Hydrogen Peroxide results in increased DNA catabolic process], in CHO Cells (PMID 24075811)
- pterostilbene results in decreased DNA catabolic process, in CHO Cells (PMID 24075811)
